One subsystem of iCN900, a genome-scale metabolic model of Clostridioides difficile 630: 12 reactions and 14 genes.

- Beta D-Galactose => D-Galactose in the cytosol. Aldose 1-epimerase (galactose) (EC 5.1.3.3), encoded by CD630_34400.
- ATP + D-Galactose => ADP + Alpha-D-Galactose 1-phosphate + H+ in the cytosol. Galactokinase (EC 2.7.1.6), no gene assigned.
- Alpha-D-Galactose 1-phosphate + UDPglucose => D-Glucose 1-phosphate + UDPgalactose in the cytosol. UDPglucose--hexose-1-phosphate uridylyltransferase (EC 2.7.7.12), encoded by CD630_13400.
- D-Glucose 1-phosphate => Beta D Glucose 1 phosphate in the cytosol. G6PI_1_2, encoded by pgm or pgmA. Closed in the default model.
- UDPglucose <=> UDPgalactose in the cytosol. UDPglucose 4-epimerase (EC 5.1.3.2), encoded by galE.
- Galactitol 1-phosphate + NAD+ <=> H+ + NADH + D-Tagatose 6-phosphate in the cytosol. Galactitol-1-phosphate dehydrogenase (EC 1.1.1.251), encoded by CD630_23240.
- CTP + D-Tagatose 6-phosphate => CDP + H+ + D-Tagatose 1,6-biphosphate in the cytosol. CT6PT, encoded by pfkA or CD630_31100.
- D-Tagatose 1,6-biphosphate => Dihydroxyacetone phosphate + Glyceraldehyde 3-phosphate in the cytosol. Tagatose-bisphosphate aldolase (EC 4.1.2.40), encoded by CD630_34480 or CD630_30740.
- ATP + D-Tagatose 6-phosphate => ADP + H+ + D-Tagatose 1,6-biphosphate in the cytosol. Phosphofructokinase (EC 2.7.1.11, 2.7.1.144, 2.7.1.56), encoded by CD630_34510.
- D-Tagatose 6-phosphate + UTP => H+ + D-Tagatose 1,6-biphosphate + UDP in the cytosol. UT6PT, encoded by pfkA or CD630_31100.
- ITP + D-Tagatose 6-phosphate => H+ + IDP + D-Tagatose 1,6-biphosphate in the cytosol. IT6PT, encoded by CD630_34510 or tagK.
- D-Galactose 6-phosphate => D-Tagatose 6-phosphate in the cytosol. Galactose-6-phosphate isomerase, encoded by rpiB1 and rpiB2.

Subsystem: Galactose metabolism